5-(3-(4-fluorophenyl)-1-phenyl-1H-pyrazol-4-yl)-2,4-imidazolidinedione
Homo sapiens, Comparative Toxicogenomics Database, MeSH C558635

5-(3-(4-fluorophenyl)-1-phenyl-1H-pyrazol-4-yl)-2,4-imidazolidinedione results in increased expression of protein:
- MTOR, NFE2L2 (PMID 35597499)

Interactions in context:
- 5-(3-(4-fluorophenyl)-1-phenyl-1H-pyrazol-4-yl)-2,4-imidazolidinedione inhibits the reaction [Ficusin results in decreased expression of MTOR protein] (PMID 35597499)
- 5-(3-(4-fluorophenyl)-1-phenyl-1H-pyrazol-4-yl)-2,4-imidazolidinedione inhibits the reaction [Ficusin results in decreased expression of NFE2L2 protein] (PMID 35597499)

Effects on cell and tissue processes:
- 5-(3-(4-fluorophenyl)-1-phenyl-1H-pyrazol-4-yl)-2,4-imidazolidinedione results in increased cellular metabolic process, in Hep G2 Cells (PMID 35597499)
- 5-(3-(4-fluorophenyl)-1-phenyl-1H-pyrazol-4-yl)-2,4-imidazolidinedione affects reactive oxygen species metabolic process, in Liver, Cell Line (PMID 35597499)
- [5-(3-(4-fluorophenyl)-1-phenyl-1H-pyrazol-4-yl)-2,4-imidazolidinedione affects reactive oxygen species metabolic process] which results in increased abundance of Reactive Oxygen Species, in Liver, Cell Line (PMID 35597499)
